AT3G10470 regulon
Arabidopsis thaliana, AGRIS AtRegNet

Regulator gene: C2H2-type zinc finger family protein

Targets (1):
- PHB (AT2G34710), Homeobox-leucine zipper family protein / lipid-binding START domain-containing protein: direct, Taylor-Teeples et al. 2014, PMID 25533953
